Malonylgenistin (cpd14911) in ModelSEED biochemistry

formula C24H21O13, charge -1, mass 517.0; SMILES O=C(O)CC(=O)OC[C@H]1O[C@@H](Oc2cc(O)c3c(=O)c(-c4ccc([O-])cc4)coc3c2)[C@H](O)[C@@H](O)[C@@H]1O; InChIKey FRAUJUKWSKMNJY-RSEYPYQYSA-M

KEGG C16192; MetaCyc CPD-3422

Formed in:
- Malonyl-CoA + Genistin <=> CoA + Malonylgenistin (rxn07571, EC 2.3.1.115)
- H2O + ATP + Malonyl-CoA + genistin => CoA + PPi + AMP + Malonylgenistin (rxn23862, EC 2.3.1.115)
Consumed in:
- H2O + Malonylgenistin => 2 H+ + Malonate + genistin (rxn23868)
- CoA + Malonylgenistin => H+ + Malonyl-CoA + genistin (rxn43818)